Regulator: Immune complexes
Type: stimulus
Organism: Homo sapiens
Identifier: SIGNOR-ST15

Targets:
Immune complexes (stimulus) up-regulates the activity of FCGR1A (indirect). PMID 18064051
Immune complexes (stimulus) up-regulates the activity of FCGR2B (indirect). PMID 25475856
Immune complexes (stimulus) up-regulates the activity of FCGR3A (indirect). PMID 17558411
Immune complexes (stimulus) up-regulates the activity of Complement C1q (complex) by binding. PMID 29449492
Immune complexes (stimulus) up-regulates the activity of FCAR by relocalization (indirect). PMID 12768205